Pathway figure: MetAP-like Ebp1 occupies the human ribosomal tunnel exit and recruits flexible rRNA expansion segments
Paper: MetAP-like Ebp1 occupies the human ribosomal tunnel exit and recruits flexible rRNA expansion segments. Klemens Wild, et al. Nat Commun. 2020;11:776. PMC7005732, F6

Caption: The recruitment of Ebp1 (p48 isoform) to the ribosomal tunnel exit excludes NC-associated factors like modifying enzymes (MetAPs, Nats), chaperones (RAC/NAC), and targeting factors (SRP/Sec61, Get pathway). Protein biogenesis is stopped or at least slowed down as the NC is sterically hindered from exiting the ribosomal tunnel.
